Olfr393 (MGI:MGI:3030227)
Organism: Mus musculus
Type: Gene Ontology causal activity model

Annotated activities:
- Or1e33 acts causally upstream of or within sensory perception of smell [PMID 14611657]
- Or1e33 acts causally upstream of or within G protein-coupled receptor signaling pathway [PMID 14611657]
- Or1e33 has olfactory receptor activity [PMID 14611657]
Other statements:
- Or1e33 (located in membrane) [PMID 14611657]